1-Naphthylisothiocyanate (part 4 of 5)
Mus musculus, Comparative Toxicogenomics Database, MeSH D015058

- C188-9 compound inhibits the reaction [1-Naphthylisothiocyanate results in increased phosphorylation of STAT3 protein] (PMID 36460194)
- pirinixic acid inhibits the reaction [1-Naphthylisothiocyanate results in increased phosphorylation of STAT3 protein] (PMID 27853831)
- Chenodeoxycholic Acid inhibits the reaction [1-Naphthylisothiocyanate results in increased phosphorylation of STK11 protein] (PMID 32976922)
- picroside II inhibits the reaction [1-Naphthylisothiocyanate results in increased phosphorylation of STK11 protein] (PMID 32976922)
- SEW2871 inhibits the reaction [1-Naphthylisothiocyanate results in increased phosphorylation of STK11 protein] (PMID 33400020)
- U 0126 promotes the reaction [picroside II inhibits the reaction [1-Naphthylisothiocyanate results in increased phosphorylation of STK11 protein]] (PMID 32976922)
- alisol B 23-acetate promotes the reaction [1-Naphthylisothiocyanate results in increased expression of SULT2A1 mRNA] (PMID 25655198)
- gamma-sitosterol promotes the reaction [1-Naphthylisothiocyanate results in increased expression of SULT2A1 mRNA] (PMID 39947414)
- obeticholic acid promotes the reaction [1-Naphthylisothiocyanate results in increased expression of SULT2A1 mRNA] (PMID 29660435, 39947414)
- yangonin promotes the reaction [1-Naphthylisothiocyanate results in increased expression of SULT2A1 mRNA] (PMID 29660435)
- leukadherin-1 inhibits the reaction [1-Naphthylisothiocyanate results in increased expression of TGFB2 mRNA] (PMID 26921287)
- Tranexamic Acid inhibits the reaction [1-Naphthylisothiocyanate results in increased expression of TGFB2 mRNA] (PMID 24633426)
- O(2)-vinyl-1-(pyrrolidin-1-yl)diazen-1-ium-1,2-diolate inhibits the reaction [1-Naphthylisothiocyanate results in increased expression of THBS1 mRNA] (PMID 15913567)
- Tranexamic Acid inhibits the reaction [1-Naphthylisothiocyanate results in increased expression of TIMP1 mRNA] (PMID 24633426)
- acadesine inhibits the reaction [SEW2871 inhibits the reaction [1-Naphthylisothiocyanate results in decreased expression of TJP1 protein]] (PMID 33400020)
- acadesine promotes the reaction [1-Naphthylisothiocyanate results in decreased expression of TJP1 protein] (PMID 33400020)
- dorsomorphin inhibits the reaction [1-Naphthylisothiocyanate results in decreased expression of TJP1 protein] (PMID 33400020)
- dorsomorphin promotes the reaction [SEW2871 inhibits the reaction [1-Naphthylisothiocyanate results in decreased expression of TJP1 protein]] (PMID 33400020)
- SEW2871 inhibits the reaction [1-Naphthylisothiocyanate results in decreased expression of TJP1 mRNA] (PMID 33400020)
- SEW2871 inhibits the reaction [1-Naphthylisothiocyanate results in decreased expression of TJP1 protein] (PMID 32579994, 33400020)
- [1-Naphthylisothiocyanate co-treated with Allopurinol] results in increased expression of TNF mRNA (PMID 33749747)
- [1-Naphthylisothiocyanate co-treated with Allopurinol] results in increased expression of TNF protein (PMID 33749747)
- gamma-sitosterol inhibits the reaction [1-Naphthylisothiocyanate results in increased expression of TNF mRNA] (PMID 39947414)
- [Hypoxanthine co-treated with potassium oxonate] inhibits the reaction [1-Naphthylisothiocyanate results in increased expression of TNF mRNA] (PMID 33749747)
- liquiritin inhibits the reaction [1-Naphthylisothiocyanate results in increased expression of TNF protein] (PMID 36008890)
- obeticholic acid inhibits the reaction [1-Naphthylisothiocyanate results in increased expression of TNF mRNA] (PMID 29660435, 39947414)
- pirfenidone inhibits the reaction [1-Naphthylisothiocyanate results in increased expression of TNF protein] (PMID 39019095)
- pregna-4,17-diene-3,16-dione inhibits the reaction [yangonin inhibits the reaction [1-Naphthylisothiocyanate results in increased expression of TNF mRNA]] (PMID 29660435)
- pregna-4,17-diene-3,16-dione promotes the reaction [1-Naphthylisothiocyanate results in increased expression of TNF mRNA] (PMID 29660435)
- SEW2871 inhibits the reaction [1-Naphthylisothiocyanate results in increased expression of TNF protein] (PMID 33400020)
- Uric Acid inhibits the reaction [1-Naphthylisothiocyanate results in increased expression of TNF mRNA] (PMID 33749747)
- Uric Acid inhibits the reaction [1-Naphthylisothiocyanate results in increased expression of TNF protein] (PMID 33749747)
- yangonin inhibits the reaction [1-Naphthylisothiocyanate results in increased expression of TNF mRNA] (PMID 29660435)
- Chenodeoxycholic Acid inhibits the reaction [1-Naphthylisothiocyanate results in decreased expression of UGT1A1 mRNA] (PMID 32976922)
- Chenodeoxycholic Acid inhibits the reaction [1-Naphthylisothiocyanate results in decreased expression of UGT1A1 protein] (PMID 32976922)
- picroside II inhibits the reaction [1-Naphthylisothiocyanate results in decreased expression of UGT1A1 mRNA] (PMID 32976922)
- picroside II inhibits the reaction [1-Naphthylisothiocyanate results in decreased expression of UGT1A1 protein] (PMID 32976922)
- 1-Naphthylisothiocyanate results in increased expression of and results in increased activity of VWF protein (PMID 34619301)
- VWF protein affects the susceptibility to 1-Naphthylisothiocyanate (PMID 34619301)
- [VWF protein affects the susceptibility to 1-Naphthylisothiocyanate] which affects the abundance of Bilirubin (PMID 34619301)
- pirfenidone inhibits the reaction [1-Naphthylisothiocyanate results in increased expression of WNT1 protein] (PMID 39019095)
- [1-Naphthylisothiocyanate co-treated with Allopurinol] results in increased expression of XDH mRNA (PMID 33749747)
- [1-Naphthylisothiocyanate co-treated with Uric Acid] results in increased expression of XDH mRNA (PMID 33749747)

Effects on cell and tissue processes:
- 18alpha-glycyrrhetinic acid inhibits the reaction [1-Naphthylisothiocyanate results in increased alkaline phosphatase activity], in Serum (PMID 28549656)
- 1-Naphthylisothiocyanate results in increased alkaline phosphatase activity, in Serum (PMID 26921287, 28549656, 32579994)
- 1-Naphthylisothiocyanate results in increased alkaline phosphatase activity, in Liver (PMID 29737914)
- [3-(5-(4-(cyclopentyloxy)-2-hydroxybenzoyl)-2-((3-hydroxy-1,2-benzisoxazol-6-yl)methoxy)phenyl)propionic acid co-treated with C188-9 compound] inhibits the reaction [1-Naphthylisothiocyanate results in increased alkaline phosphatase activity], in Serum (PMID 36460194)
- 3-(5-(4-(cyclopentyloxy)-2-hydroxybenzoyl)-2-((3-hydroxy-1,2-benzisoxazol-6-yl)methoxy)phenyl)propionic acid inhibits the reaction [1-Naphthylisothiocyanate results in increased alkaline phosphatase activity], in Serum (PMID 36460194)
- AHR protein affects the reaction [1-Naphthylisothiocyanate results in increased alkaline phosphatase activity], in Liver (PMID 29737914)
- C188-9 compound inhibits the reaction [1-Naphthylisothiocyanate results in increased alkaline phosphatase activity], in Serum (PMID 36460194)
- Glycyrrhizic Acid inhibits the reaction [1-Naphthylisothiocyanate results in increased alkaline phosphatase activity], in Serum (PMID 28549656)
- NR1H4 protein affects the reaction [1-Naphthylisothiocyanate results in increased alkaline phosphatase activity], in Serum (PMID 36787806)
- SEW2871 inhibits the reaction [1-Naphthylisothiocyanate results in increased alkaline phosphatase activity], in Serum (PMID 32579994, 33400020)
- ursodoxicoltaurine affects the reaction [NR1H4 protein affects the reaction [1-Naphthylisothiocyanate results in increased alkaline phosphatase activity]], in Serum (PMID 36787806)
- VWF protein affects the reaction [1-Naphthylisothiocyanate results in increased alkaline phosphatase activity], in Serum (PMID 34619301)
- 1-Naphthylisothiocyanate results in increased apoptotic chromosome condensation, in Liver (PMID 36460194)
- 1-Naphthylisothiocyanate results in increased bile acid biosynthetic process, in Serum (PMID 29968724, 30352267)
- 1-Naphthylisothiocyanate results in increased bile acid biosynthetic process, in Liver (PMID 29968724)
- SRC protein affects the reaction [1-Naphthylisothiocyanate results in increased bile acid biosynthetic process], in Serum (PMID 29968724)
- SRC protein affects the reaction [1-Naphthylisothiocyanate results in increased bile acid biosynthetic process], in Liver (PMID 29968724)
- 1-Naphthylisothiocyanate affects bile acid metabolic process, in Plasma (PMID 32579994, 37348807)
- 1-Naphthylisothiocyanate affects bile acid metabolic process, in Bile (PMID 32579994, 33400020, 37348807)
- 1-Naphthylisothiocyanate affects bile acid metabolic process, in Liver (PMID 32579994, 33400020, 36581201)
- 1-Naphthylisothiocyanate affects bile acid metabolic process, in Serum (PMID 33400020, 36008890, 36460194)
- 1-Naphthylisothiocyanate affects bile acid metabolic process, in Blood (PMID 36581201)
- 1-Naphthylisothiocyanate affects bile acid metabolic process, in Gallbladder (PMID 36581201)
- 1-Naphthylisothiocyanate affects bile acid metabolic process, in Duodenum (PMID 36581201)
- [1-Naphthylisothiocyanate affects bile acid metabolic process] which results in decreased abundance of Bile Acids and Salts, in Bile (PMID 32579994, 33400020)
- [1-Naphthylisothiocyanate affects bile acid metabolic process] which results in decreased abundance of Chenodeoxycholic Acid, in Liver (PMID 37348807)
- [1-Naphthylisothiocyanate affects bile acid metabolic process] which results in decreased abundance of Cholic Acid, in Liver (PMID 32579994)
- [1-Naphthylisothiocyanate affects bile acid metabolic process] which results in decreased abundance of Cholic Acid, in Bile (PMID 37348807)
- [1-Naphthylisothiocyanate affects bile acid metabolic process] which results in decreased abundance of Deoxycholic Acid, in Plasma (PMID 32579994)
- [1-Naphthylisothiocyanate affects bile acid metabolic process] which results in decreased abundance of Deoxycholic Acid, in Liver (PMID 37348807)
- [1-Naphthylisothiocyanate affects bile acid metabolic process] which results in decreased abundance of Deoxycholic Acid, in Bile (PMID 37348807)
- [1-Naphthylisothiocyanate affects bile acid metabolic process] which results in decreased abundance of Glycochenodeoxycholic Acid, in Bile (PMID 37348807)
- [1-Naphthylisothiocyanate affects bile acid metabolic process] which results in decreased abundance of Glycocholic Acid, in Bile (PMID 37348807)
- [1-Naphthylisothiocyanate affects bile acid metabolic process] which results in decreased abundance of glycoursodeoxycholic acid, in Bile (PMID 37348807)
- [1-Naphthylisothiocyanate affects bile acid metabolic process] which results in decreased abundance of Lithocholic Acid, in Bile (PMID 37348807)
- [1-Naphthylisothiocyanate affects bile acid metabolic process] which results in decreased abundance of muricholic acid, in Liver (PMID 32579994, 37348807)
- [1-Naphthylisothiocyanate affects bile acid metabolic process] which results in decreased abundance of Taurochenodeoxycholic Acid, in Liver (PMID 32579994)
- [1-Naphthylisothiocyanate affects bile acid metabolic process] which results in decreased abundance of Taurochenodeoxycholic Acid, in Bile (PMID 37348807)
- [1-Naphthylisothiocyanate affects bile acid metabolic process] which results in decreased abundance of Taurodeoxycholic Acid, in Liver (PMID 32579994, 37348807)
- [1-Naphthylisothiocyanate affects bile acid metabolic process] which results in decreased abundance of Taurodeoxycholic Acid, in Bile (PMID 37348807)
- [1-Naphthylisothiocyanate affects bile acid metabolic process] which results in decreased abundance of taurohyodeoxycholic acid, in Liver (PMID 32579994)
- [1-Naphthylisothiocyanate affects bile acid metabolic process] which results in decreased abundance of Taurolithocholic Acid, in Bile (PMID 37348807)
- [1-Naphthylisothiocyanate affects bile acid metabolic process] which results in decreased abundance of Ursodeoxycholic Acid, in Bile (PMID 37348807)
- [1-Naphthylisothiocyanate affects bile acid metabolic process] which results in decreased abundance of ursodoxicoltaurine, in Bile (PMID 37348807)
- [1-Naphthylisothiocyanate affects bile acid metabolic process] which results in increased abundance of Bile Acids and Salts, in Plasma (PMID 32579994, 37348807)
- [1-Naphthylisothiocyanate affects bile acid metabolic process] which results in increased abundance of Bile Acids and Salts, in Liver (PMID 32579994, 33400020, 36581201)
- [1-Naphthylisothiocyanate affects bile acid metabolic process] which results in increased abundance of Bile Acids and Salts, in Serum (PMID 33400020, 36008890, 36460194)
- [1-Naphthylisothiocyanate affects bile acid metabolic process] which results in increased abundance of Bile Acids and Salts, in Blood (PMID 36581201)
- [1-Naphthylisothiocyanate affects bile acid metabolic process] which results in increased abundance of Bile Acids and Salts, in Gallbladder (PMID 36581201)
- [1-Naphthylisothiocyanate affects bile acid metabolic process] which results in increased abundance of Bile Acids and Salts, in Duodenum (PMID 36581201)
- [1-Naphthylisothiocyanate affects bile acid metabolic process] which results in increased abundance of Cholic Acid, in Plasma (PMID 32579994)
- [1-Naphthylisothiocyanate affects bile acid metabolic process] which results in increased abundance of Cholic Acid, in Liver (PMID 37348807)
- [1-Naphthylisothiocyanate affects bile acid metabolic process] which results in increased abundance of Glycochenodeoxycholic Acid, in Plasma (PMID 37348807)
- [1-Naphthylisothiocyanate affects bile acid metabolic process] which results in increased abundance of Glycocholic Acid, in Liver (PMID 32579994, 37348807)
- [1-Naphthylisothiocyanate affects bile acid metabolic process] which results in increased abundance of Glycocholic Acid, in Plasma (PMID 37348807)
- [1-Naphthylisothiocyanate affects bile acid metabolic process] which results in increased abundance of Glycodeoxycholic Acid, in Plasma (PMID 32579994)
- [1-Naphthylisothiocyanate affects bile acid metabolic process] which results in increased abundance of Lithocholic Acid, in Plasma (PMID 32579994)
- [1-Naphthylisothiocyanate affects bile acid metabolic process] which results in increased abundance of muricholic acid, in Plasma (PMID 32579994)
- [1-Naphthylisothiocyanate affects bile acid metabolic process] which results in increased abundance of Taurochenodeoxycholic Acid, in Plasma (PMID 32579994, 37348807)
- [1-Naphthylisothiocyanate affects bile acid metabolic process] which results in increased abundance of Taurochenodeoxycholic Acid, in Liver (PMID 32579994, 37348807)
- [1-Naphthylisothiocyanate affects bile acid metabolic process] which results in increased abundance of Taurocholic Acid, in Plasma (PMID 32579994, 37348807)
- [1-Naphthylisothiocyanate affects bile acid metabolic process] which results in increased abundance of Taurocholic Acid, in Liver (PMID 32579994, 36787806, 37348807)
- [1-Naphthylisothiocyanate affects bile acid metabolic process] which results in increased abundance of Taurocholic Acid, in Bile (PMID 37348807)
- [1-Naphthylisothiocyanate affects bile acid metabolic process] which results in increased abundance of Taurodeoxycholic Acid, in Plasma (PMID 32579994, 37348807)
- [1-Naphthylisothiocyanate affects bile acid metabolic process] which results in increased abundance of Taurodeoxycholic Acid, in Liver (PMID 32579994)
- [1-Naphthylisothiocyanate affects bile acid metabolic process] which results in increased abundance of taurohyodeoxycholic acid, in Plasma (PMID 32579994)
- [1-Naphthylisothiocyanate affects bile acid metabolic process] which results in increased abundance of taurohyodeoxycholic acid, in Liver (PMID 32579994)
- [1-Naphthylisothiocyanate affects bile acid metabolic process] which results in increased abundance of Taurolithocholic Acid, in Liver (PMID 32579994, 37348807)
- [1-Naphthylisothiocyanate affects bile acid metabolic process] which results in increased abundance of Taurolithocholic Acid, in Plasma (PMID 37348807)
- [1-Naphthylisothiocyanate affects bile acid metabolic process] which results in increased abundance of tauromuricholic acid, in Plasma (PMID 37348807)
- [1-Naphthylisothiocyanate affects bile acid metabolic process] which results in increased abundance of tauromuricholic acid, in Liver (PMID 37348807)
- [1-Naphthylisothiocyanate affects bile acid metabolic process] which results in increased abundance of Ursodeoxycholic Acid, in Plasma (PMID 32579994)
- [1-Naphthylisothiocyanate affects bile acid metabolic process] which results in increased abundance of ursodoxicoltaurine, in Plasma (PMID 32579994, 37348807)
- [1-Naphthylisothiocyanate affects bile acid metabolic process] which results in increased abundance of ursodoxicoltaurine, in Liver (PMID 32579994)
- 4-methyl-7,8-dihydroxycoumarin inhibits the reaction [[1-Naphthylisothiocyanate affects bile acid metabolic process] which results in increased abundance of Bile Acids and Salts], in Blood (PMID 36581201)
- 4-methyl-7,8-dihydroxycoumarin inhibits the reaction [[1-Naphthylisothiocyanate affects bile acid metabolic process] which results in increased abundance of Bile Acids and Salts], in Liver (PMID 36581201)
- 4-methyl-7,8-dihydroxycoumarin inhibits the reaction [[1-Naphthylisothiocyanate affects bile acid metabolic process] which results in increased abundance of Bile Acids and Salts], in Gallbladder (PMID 36581201)
- 4-methyl-7,8-dihydroxycoumarin inhibits the reaction [[1-Naphthylisothiocyanate affects bile acid metabolic process] which results in increased abundance of Bile Acids and Salts], in Duodenum (PMID 36581201)
- gamma-sitosterol inhibits the reaction [[1-Naphthylisothiocyanate affects bile acid metabolic process] which results in increased abundance of Bile Acids and Salts], in Liver (PMID 39947414)
- gamma-sitosterol inhibits the reaction [[1-Naphthylisothiocyanate affects bile acid metabolic process] which results in increased abundance of Bile Acids and Salts], in Serum (PMID 39947414)
- liquiritin inhibits the reaction [[1-Naphthylisothiocyanate affects bile acid metabolic process] which results in increased abundance of Bile Acids and Salts], in Serum (PMID 36008890)
- NR1H4 affects the reaction [[1-Naphthylisothiocyanate affects bile acid metabolic process] which results in increased abundance of Taurocholic Acid], in Liver (PMID 36787806)
- obeticholic acid inhibits the reaction [[1-Naphthylisothiocyanate affects bile acid metabolic process] which results in increased abundance of Bile Acids and Salts], in Blood (PMID 36581201)
- obeticholic acid inhibits the reaction [[1-Naphthylisothiocyanate affects bile acid metabolic process] which results in increased abundance of Bile Acids and Salts], in Liver (PMID 36581201, 39947414)
- obeticholic acid inhibits the reaction [[1-Naphthylisothiocyanate affects bile acid metabolic process] which results in increased abundance of Bile Acids and Salts], in Gallbladder (PMID 36581201)
- obeticholic acid inhibits the reaction [[1-Naphthylisothiocyanate affects bile acid metabolic process] which results in increased abundance of Bile Acids and Salts], in Duodenum (PMID 36581201)
- obeticholic acid inhibits the reaction [[1-Naphthylisothiocyanate affects bile acid metabolic process] which results in increased abundance of Bile Acids and Salts], in Serum (PMID 39947414)
- pirfenidone inhibits the reaction [[1-Naphthylisothiocyanate affects bile acid metabolic process] which results in increased abundance of Bile Acids and Salts], in Serum (PMID 39019095)
- SEW2871 inhibits the reaction [[1-Naphthylisothiocyanate affects bile acid metabolic process] which results in decreased abundance of Cholic Acid], in Liver (PMID 32579994)
- SEW2871 inhibits the reaction [[1-Naphthylisothiocyanate affects bile acid metabolic process] which results in decreased abundance of Deoxycholic Acid], in Plasma (PMID 32579994)
- SEW2871 inhibits the reaction [[1-Naphthylisothiocyanate affects bile acid metabolic process] which results in decreased abundance of muricholic acid], in Liver (PMID 32579994)
- SEW2871 inhibits the reaction [[1-Naphthylisothiocyanate affects bile acid metabolic process] which results in decreased abundance of Taurochenodeoxycholic Acid], in Liver (PMID 32579994)
- SEW2871 inhibits the reaction [[1-Naphthylisothiocyanate affects bile acid metabolic process] which results in decreased abundance of Taurodeoxycholic Acid], in Liver (PMID 32579994)
- SEW2871 inhibits the reaction [[1-Naphthylisothiocyanate affects bile acid metabolic process] which results in decreased abundance of taurohyodeoxycholic acid], in Liver (PMID 32579994)
- SEW2871 inhibits the reaction [[1-Naphthylisothiocyanate affects bile acid metabolic process] which results in increased abundance of Bile Acids and Salts], in Liver (PMID 32579994, 33400020)
- SEW2871 inhibits the reaction [[1-Naphthylisothiocyanate affects bile acid metabolic process] which results in increased abundance of Bile Acids and Salts], in Plasma (PMID 32579994)
- SEW2871 inhibits the reaction [[1-Naphthylisothiocyanate affects bile acid metabolic process] which results in increased abundance of Bile Acids and Salts], in Serum (PMID 33400020)
- SEW2871 inhibits the reaction [[1-Naphthylisothiocyanate affects bile acid metabolic process] which results in increased abundance of Cholic Acid], in Plasma (PMID 32579994)
- SEW2871 inhibits the reaction [[1-Naphthylisothiocyanate affects bile acid metabolic process] which results in increased abundance of Glycocholic Acid], in Liver (PMID 32579994)
- SEW2871 inhibits the reaction [[1-Naphthylisothiocyanate affects bile acid metabolic process] which results in increased abundance of Glycodeoxycholic Acid], in Plasma (PMID 32579994)
- SEW2871 inhibits the reaction [[1-Naphthylisothiocyanate affects bile acid metabolic process] which results in increased abundance of Lithocholic Acid], in Plasma (PMID 32579994)
- SEW2871 inhibits the reaction [[1-Naphthylisothiocyanate affects bile acid metabolic process] which results in increased abundance of muricholic acid], in Plasma (PMID 32579994)
- SEW2871 inhibits the reaction [[1-Naphthylisothiocyanate affects bile acid metabolic process] which results in increased abundance of Taurochenodeoxycholic Acid], in Plasma (PMID 32579994)
- SEW2871 inhibits the reaction [[1-Naphthylisothiocyanate affects bile acid metabolic process] which results in increased abundance of Taurochenodeoxycholic Acid], in Liver (PMID 32579994)
- SEW2871 inhibits the reaction [[1-Naphthylisothiocyanate affects bile acid metabolic process] which results in increased abundance of Taurocholic Acid], in Plasma (PMID 32579994)
- SEW2871 inhibits the reaction [[1-Naphthylisothiocyanate affects bile acid metabolic process] which results in increased abundance of Taurocholic Acid], in Liver (PMID 32579994)
- SEW2871 inhibits the reaction [[1-Naphthylisothiocyanate affects bile acid metabolic process] which results in increased abundance of Taurodeoxycholic Acid], in Plasma (PMID 32579994)
- SEW2871 inhibits the reaction [[1-Naphthylisothiocyanate affects bile acid metabolic process] which results in increased abundance of Taurodeoxycholic Acid], in Liver (PMID 32579994)
- SEW2871 inhibits the reaction [[1-Naphthylisothiocyanate affects bile acid metabolic process] which results in increased abundance of taurohyodeoxycholic acid], in Plasma (PMID 32579994)
- SEW2871 inhibits the reaction [[1-Naphthylisothiocyanate affects bile acid metabolic process] which results in increased abundance of taurohyodeoxycholic acid], in Liver (PMID 32579994)
- SEW2871 inhibits the reaction [[1-Naphthylisothiocyanate affects bile acid metabolic process] which results in increased abundance of Taurolithocholic Acid], in Liver (PMID 32579994)
- SEW2871 inhibits the reaction [[1-Naphthylisothiocyanate affects bile acid metabolic process] which results in increased abundance of Ursodeoxycholic Acid], in Plasma (PMID 32579994)
- SEW2871 inhibits the reaction [[1-Naphthylisothiocyanate affects bile acid metabolic process] which results in increased abundance of ursodoxicoltaurine], in Plasma (PMID 32579994)
- SEW2871 inhibits the reaction [[1-Naphthylisothiocyanate affects bile acid metabolic process] which results in increased abundance of ursodoxicoltaurine], in Liver (PMID 32579994)
